Isyna1, myo-inositol 1-phosphate synthase A1 (Mus musculus)
===========================================================

Lipid-related gene in the LIPID MAPS Proteome Database (LMP000202). Gene ID 71780. UniProt Q9JHU9.

Synonyms: 1300017C10Rik; AU018670
Alternate names: inositol-3-phosphate synthase 1; IPS 1; MIP synthase; MI-1-P synthase; myo-inositol-1-phosphate synthase
Map Location: 8 B3.3 8
EC Number: 5.5.1.4
Catalytic Activity: D-glucose 6-phosphate = 1D-myo-inositol 3- phosphate.
Cofactor: Name=NAD(+); Xref=ChEBI:CHEBI:57540; Evidence={ECO:0000250};
Function: Key enzyme in myo-inositol biosynthesis pathway that catalyzes the conversion of glucose 6-phosphate to 1-myo-inositol 1-phosphate in a NAD-dependent manner. Rate-limiting enzyme in the synthesis of all inositol-containing compounds (By similarity). {ECO:0000250}.
Pathway: Polyol metabolism; myo-inositol biosynthesis; myo- inositol from D-glucose 6-phosphate: step 1/2.
Similarity: Belongs to the myo-inositol 1-phosphate synthase family. {ECO:0000305}.
Subcellular Location: Cytoplasm {ECO:0000250}.
Tissue Specificity: In testis, it is expressed in Sertoli cells. Highly expressed in 2 types of germ cells, pachytene spermatocytes and round spermatids. {ECO:0000269 PubMed:14613899}.
KEGG pathways: Inositol phosphate metabolism; Metabolic pathways
Reactome pathways: Inositol phosphate metabolism; Synthesis of IP2, IP, and Ins in the cytosol
GO function: inositol-3-phosphate synthase activity (IEA)
GO process: inositol biosynthetic process (IEA); phospholipid biosynthetic process (IEA)
GO component: cytoplasm (IEA)
Domains: Myo-inositol-1-phosphate synthase; Myo-inositol-1-phosphate synthase, GAPDH-like; NAD(P)-binding domain